# Ketamine NMDA Antagonist Action Pathway (SMP0126474, PW128073)

Organism: Homo sapiens
Category: Drug Action

## Proteins
Glutamate [NMDA] receptor subunit epsilon-1 (GRIN2A, Q12879); Glutamate [NMDA] receptor subunit epsilon-2 (GRIN2B, Q13224); Glutamate [NMDA] receptor subunit 3A (GRIN3A, Q8TCU5); Vesicular glutamate transporter 3 (SLC17A8, Q8NDX2); Voltage-dependent P/Q-type calcium channel subunit alpha-1A (CACNA1A, O00555); Glutaminase kidney isoform, mitochondrial (GLS, O94925)

## Compounds and other labels in the diagram
Ammonia; Calcium; Ketamine; L-Glutamic acid; L-Glutamine; Water

## Summary
Ketamine is a rapid acting general anesthetic and NMDA receptor antagonist. It was developed in 1963 as a replacement for phencyclidine (PCP). It was used for veterinary purposes in Belgium. In 1970, it was approved by the FDA after in 1964 it was proven to only produce minor hallucinogenic effects and shorter psychotomimetic effects compared to PCP. Ketamine acts on NMDA receptors, opioid receptors, monoaminergic receptors, muscarinic receptors and voltage sensitive Ca ion channels. Ketamine is injected intravenously or intramuscularly then diffuses into the brain across the blood-brain barrier. Ketamine antagonizes NMDA receptors at the 3A subunit. This prevents glutamate form activating the receptor and calcium from entering the postsynaptic neuron. This causes hyperpolarization of the neuron and prevents depolarization. This leads to an anaesthesia and analgesia.

## References
PMID 29126136, PMID 17502428, PMID 2858237, PMID 18175098, PMID 14740534, PMID 21499247, PMID 23933819, PMID 24504326, PMID 25864721, PMID 8406025, PMID 7679115, PMID 9037519, PMID 16625196